Ligand: Serotonin
Organism: Mus musculus

Receptors in cell-cell communication lists:
- Drd1 (Dopamine receptor D1): listed by MEBOCOST; metabolite receptor
- Drd5 (Dopamine receptor D5): listed by MEBOCOST; metabolite receptor
- Htr1a (5-hydroxytryptamine receptor 1A): listed by MEBOCOST; metabolite receptor; PMID 16251523
- Htr1b (5-hydroxytryptamine receptor 1B): listed by MEBOCOST; metabolite receptor; PMID 28555718, 29860743, 23964727, 24074042
- Htr1d (5-hydroxytryptamine receptor 1D): listed by MEBOCOST; metabolite receptor; PMID 20581837
- Htr1f (5-hydroxytryptamine receptor 1F): listed by MEBOCOST; metabolite receptor
- Htr2a (5-hydroxytryptamine receptor 2A): listed by MEBOCOST; metabolite receptor; PMID 20521326, 32857933, 16251523, 27959337, 27024926, 32615731
- Htr2b (5-hydroxytryptamine receptor 2B): listed by MEBOCOST; metabolite receptor; PMID 20581837, 34618686
- Htr2c (5-hydroxytryptamine receptor 2C): listed by MEBOCOST; metabolite receptor; PMID 27681143
- Htr3a (5-hydroxytryptamine receptor 3A): listed by MEBOCOST; metabolite receptor; PMID 31342534, 30695556
- Htr3b (5-hydroxytryptamine receptor 3B): listed by MEBOCOST; metabolite receptor; PMID 23183509
- Htr4 (5-hydroxytryptamine receptor 4): listed by MEBOCOST; metabolite receptor; PMID 30695556
- Htr5a (5-hydroxytryptamine receptor 5A): listed by MEBOCOST; metabolite receptor
- Htr6 (5-hydroxytryptamine receptor 6): listed by MEBOCOST; metabolite receptor; PMID 18256283
- Htr7 (5-hydroxytryptamine receptor 7): listed by MEBOCOST; metabolite receptor
- Slc22a1 (Solute carrier family 22 member 1): listed by MEBOCOST; metabolite transporter
- Slc22a2 (Solute carrier family 22 member 2): listed by MEBOCOST; metabolite transporter
- Slc6a4 (Sodium-dependent serotonin transporter): listed by MEBOCOST; metabolite transporter; PMID 33868590, 31342534, 16251523, 25012842
- Trpc6 (Short transient receptor potential channel 6): listed by MEBOCOST; metabolite receptor; PMID 24259679